UBBP4 (Homo sapiens): relations recorded in Comparative Toxicogenomics Database

UBBP4 is affected by acrylamide [PMID 32763439]; testosterone [PMID 33359661].